Organism: Streptomyces griseus subsp. griseus (strain JCM 4626 / CBS 651.72 / NBRC 13350 / KCC S-0626 / ISP 5235)

Sub-pathway: L-tryptophan from chorismate
Step 2 of 5: Anthranilate phosphoribosyltransferase, gene trpD (SGR_5361), UniProt B1VZR5, EC 2.4.2.18
  N-(5-phospho-beta-D-ribosyl)anthranilate + diphosphate = 5-phospho-alpha-D-ribose 1-diphosphate + anthranilate [RHEA:11768]
  Cofactors: Mg(2+)
  Evidence for the pathway: by sequence model
Step 3 of 5: Phosphoribosyl isomerase A, gene priA (SGR_5455), UniProt B1W0M4, EC 5.3.1.16, 5.3.1.24
  1-(5-phospho-beta-D-ribosyl)-5-[(5-phospho-beta-D-ribosylamino)methylideneamino]imidazole-4-carboxamide = 5-[(5-phospho-1-deoxy-D-ribulos-1-ylimino)methylamino]-1-(5-phospho-beta-D-ribosyl)imidazole-4-carboxamide [RHEA:15469]
  N-(5-phospho-beta-D-ribosyl)anthranilate = 1-(2-carboxyphenylamino)-1-deoxy-D-ribulose 5-phosphate [RHEA:21540]
  Location: Cytoplasm
  Function: Involved in both the histidine and tryptophan biosynthetic pathways.
  Evidence for the pathway: by sequence model
Step 4 of 5: Indole-3-glycerol phosphate synthase, gene trpC (SGR_5469), UniProt B1W0N8, EC 4.1.1.48
  1-(2-carboxyphenylamino)-1-deoxy-D-ribulose 5-phosphate + H(+) = (1S,2R)-1-C-(indol-3-yl)glycerol 3-phosphate + CO2 + H2O [RHEA:23476]
  Evidence for the pathway: by sequence model
Step 5 of 5: Tryptophan synthase beta chain, gene trpB (SGR_5471), UniProt B1W0P0, EC 4.2.1.20
  (1S,2R)-1-C-(indol-3-yl)glycerol 3-phosphate + L-serine = D-glyceraldehyde 3-phosphate + L-tryptophan + H2O [RHEA:10532]
  Cofactors: pyridoxal 5'-phosphate
  Function: The beta subunit is responsible for the synthesis of L-tryptophan from indole and L-serine.
  Evidence for the pathway: by sequence model

Pathway: L-tryptophan biosynthesis (amino-acid biosynthesis) in Streptomyces griseus subsp. griseus (strain JCM 4626 / CBS 651.72 / NBRC 13350 / KCC S-0626 / ISP 5235).
